Malignant Head and Neck Neoplasm
Organism: Homo sapiens
Source: DisGeNet, disease

Members (44):
APOBEC3B, AREG, BAP1, BCL2, BCL2L1, BRIP1, CDC73, CEBPA, CSF3, CYLD, DPYD, EGFR, ERBB2, ERBB3, FANCA, FANCB, FANCC, FANCD2, FANCE, FANCF, FANCG, FANCI, FANCL, FANCM, FAT1, FGFR1, FGFR2, GPX1, GRP, MAL, MAPK1, MAPK3, PIK3CA, PIK3CB, PRAME, RAD51, RARB, STAT6, TGFA, TP53, TYMS, UROD, VEGFA, XRCC3